MNXR167925: reaction in the MetaNetX namespace

Reaction: dodecanoyl-CoA (MNXM1092909) + 1,2-di-(9Z-octadecenoyl)-sn-glycerol (MNXM741599) = 1,2-di-(9Z)-octadecenoyl-3-dodecanoyl-sn-glycerol (MNXM109571) + CoA (MNXM727276)
Mass and charge balanced.

The same reaction in each source database:
- Rhea 41055: 1,2-di-(9Z-octadecenoyl)-sn-glycerol + dodecanoyl-CoA = 1,2-di-(9Z)-octadecenoyl-3-dodecanoyl-sn-glycerol + CoA
